Ectonucleotide pyrophosphatase/phosphodiesterase 2 (NPP2, YEL016C, UniProt P39997)

Organism: Saccharomyces cerevisiae S288C
EC: 3.1.4.1, 3.6.1.9
Location: Membrane; Single-pass type II membrane protein (Potential)
General function: Involved in catalytic activity
Specific function: Mediates extracellular nucleotide derived phosphate hydrolysis along with NPP1 and PHO5